KIAA0232
Organism: Homo sapiens
Identifier: Q92628
Protein name: Uncharacterized protein KIAA0232

Regulation collected from pathway and interaction resources:
FOXP3 (Forkhead box protein P3) regulates transcription of KIAA0232 [HTRIdb; PMID 20554955]
Binding partners, no direction known: SLC35F6 [HPRD, SPIKE; PMID 16169070]; YWHAE [SPIKE; PMID 20936779]; YWHAZ [SPIKE; PMID 20936779]

Intercellular roles and location: intracellular